OptFlux repository model iCyj826: Fluorobenzoate degradation
Organism: an organism that the file does not name
1 reaction and 1 gene.
The model file names no subsystems; reactions are grouped by the subsystem or pathway that their identifiers have in BiGG, VMH, KEGG or MetaCyc, so a group may be only a fragment of its pathway.

1. 4-fluoromuconolactone lyase (decyclizing) (rxn07904), EC 5.5.1.1
   H+ + 3-Fluoro-cis,cis-muconate <=> 4-Fluoromuconolactone  (cytosol)
   Genes: Cyan7822_0117